Organism: Homo sapiens

Ligands in cell-cell communication lists:
1. Adenosylcobalamin: listed by MEBOCOST; metabolite transporter

Receptor: AMN
Protein name: Protein amnionless